AN1-type zinc finger protein 2
KEGG ortholog K24685
Symbol: ZFAND2

[Functional classification]
* KEGG Orthology (KO) > Brite Hierarchies > Protein families: signaling and cellular processes > Domain-containing proteins not elsewhere classified
* Domain-containing proteins not elsewhere classified > Zinc finger domain-containing proteins > AN1-type zinc finger domain-containing proteins

[Genes in model organisms]
* Homo sapiens (human): ZFAND2B, ZFAND2A
* Mus musculus (house mouse): Zfand2a, Zfand2b
* Drosophila melanogaster (fruit fly): CG12795
* Rattus norvegicus (rat): Zfand2a, Zfand2b
* Danio rerio (zebrafish): zfand2a

[References]
* Zach L et al. Stress-induced start codon fidelity regulates arsenite-inducible regulatory particle-associated protein (AIRAP) translation. J Biol Chem 289:20706-16 (2014) PMID:24898249
* Stapf C et al. The general definition of the p97/valosin-containing protein (VCP)-interacting motif (VIM) delineates a new family of p97 cofactors. J Biol Chem 286:38670-8 (2011) PMID:21896481
